SynGO synapse annotation of Btbd8
Organism: Mus musculus
Type: Gene Ontology causal activity model
Rationale: Figure 1: Apache (aka. KIAA1107, gene BTBD8) protein expression increases during development, and co-localizes with synaptotagmin-1 (SYT1) in immunofluorescence confocal imaging of DIV17 primary cortical neurons. Figure 2: FLAG-tagged pulldowns for Apache/KIAA1107 and mass-spec showed AP2A1, AP2B1 (and other endocytotic proteins) as interactors, westernblots confirmed the reverse-IP in mouse brain extracts using a monoclonal antibody against AP2A1. Figure 3a,b: biochemical fractions showed; "KIAA1107 was significantly enriched in the CCV fraction, although to a lesser extent than clathrin, and could be stripped by treatment with Tris buffer (Figure 3A). These data show that KIAA1107 is a protein associated with the coat component and not with the vesicle fraction." KIAA1107 was "co-enriched with AP2 in the nerve-terminal-derived fractions LS1 and LP2, containing SVs and endosomal membranes, and its distribution roughly paralleled that of AP2 in other fractions (Figure 3B)." Figure 3c: endogenous Apache/KIAA1107 co-localized with AP2-alpha (AP2A1) and dynamin1(DNM1) in immunofluorescence confocal imaging of DIV17 primary cortical neurons. authors conclude: "These data suggest that KIAA1107 is closely associated with intracellular vesicular structures and binds specifically to AP2 on CCVs.". Experimental description: species used in confocal imaging: "We evaluated Kiaa1107 mRNA and protein levels in various tissues and brain areas of adult mice and determined its developmental expression profile in the intact mouse cortex and primary neuronal cultures (Figures 1A-1F)." on the protein identifier: "Here, we characterize the highly conserved AP2-interacting clathrin-endocytosis protein APache (NP_001007575.2) and investigate its physiological role in neuronal development and synaptic function." NCBI accession NP_001007575 matches uniprot accession D3YUB6 (gene names Btbd8, Gm16115, Kiaa1107)
Gene products: Btbd8

Annotated activities:
1. activity of Btbd8 [cell fractionation, cell-based assay, confocal microscopy, direct assay, immunodetection assay, over expression analysis, qualitative western immunoblotting: PMID 29262337]
   occurs in: extrinsic component of synaptic vesicle membrane (part of cerebral cortex) [PMID 29262337]